Zinc
Oncorhynchus mykiss, Comparative Toxicogenomics Database, MeSH D015032

Zinc results in increased expression of mRNA:
- G6PD, MTB (PMID 17948801)
- MT1X (PMID 12524046)
